Guanosine Triphosphate
Rattus norvegicus, Comparative Toxicogenomics Database, MeSH D006160

Guanosine Triphosphate binds to protein:
- Hrh3 (PMID 21634396)
- Oprm1 (PMID 16823391)
- Rab3a (PMID 7929154)

Guanosine Triphosphate results in decreased activity of protein:
- Crh (PMID 2153673)

Interactions in context:
- Guanosine Triphosphate affects the folding of [Tetrachlorodibenzodioxin binds to AHR protein] (PMID 1848756)
- Ethanol results in decreased expression of [CDC42 protein binds to Guanosine Triphosphate] (PMID 20829428)
- 6-(4-(3-(2-methylpyrrolidin-1-yl)propoxy)phenyl)-2H-pyridazin-3-one inhibits the reaction [alpha-methylhistamine promotes the reaction [Guanosine Triphosphate binds to HRH3 protein]] (PMID 21634396)
- alpha-methylhistamine promotes the reaction [Guanosine Triphosphate binds to HRH3 protein] (PMID 21634396)
- Guanosine Triphosphate affects the reaction [Serotonin binds to HTR1A protein] (PMID 21126535)
- Guanosine Triphosphate affects the reaction [Serotonin inhibits the reaction [N-(2-(4-(2-methoxyphenyl)-1-piperazinyl)ethyl)-N-(2-pyridinyl)cyclohexanecarboxamide binds to HTR1A protein]] (PMID 21126535)
- Manganese inhibits the reaction [Guanosine Triphosphate affects the reaction [Serotonin binds to HTR1A protein]] (PMID 21126535)
- Dronabinol promotes the reaction [Guanosine Triphosphate binds to OPRM1 protein] (PMID 16823391)
- Guanosine Triphosphate binds to and results in increased activity of P2RY4 protein (PMID 15654852)
- [alpha-latrotoxin promotes the reaction [RAB3A protein results in increased cleavage of Guanosine Triphosphate]] promotes the reaction [Guanosine Diphosphate binds to RAB3A protein] (PMID 7929154)
- [black widow spider venom promotes the reaction [RAB3A protein results in increased cleavage of Guanosine Triphosphate]] promotes the reaction [Guanosine Diphosphate binds to RAB3A protein] (PMID 7929154)
- manganese chloride inhibits the reaction [[RAB3A protein binds to Guanosine Triphosphate] which binds to RABGAP1 protein] (PMID 29289693)
- manganese chloride promotes the reaction [SNCA protein binds to [RAB3A protein binds to Guanosine Triphosphate]] (PMID 29289693)
- manganese chloride results in increased expression of [RAB3A protein binds to Guanosine Triphosphate] (PMID 29289693)
- RAB3A protein binds to Guanosine Triphosphate (PMID 29289693)
- [RAB3A protein binds to Guanosine Triphosphate] which binds to RABGAP1 protein (PMID 29289693)
- RAB3A protein results in increased cleavage of Guanosine Triphosphate (PMID 7929154)
- SNCA protein binds to [RAB3A protein binds to Guanosine Triphosphate] (PMID 29289693)
- SNCA protein promotes the reaction [manganese chloride inhibits the reaction [[RAB3A protein binds to Guanosine Triphosphate] which binds to RABGAP1 protein]] (PMID 29289693)
- Ethanol results in decreased expression of [RAC1 protein binds to Guanosine Triphosphate] (PMID 20829428)
- [Pentoxifylline results in increased abundance of Cyclic AMP] results in increased abundance of [RAP1B protein binds to Guanosine Triphosphate] (PMID 21693435)
- 3-(4-dimethylamino-naphthalen-1-ylmethylene)-1,3-dihydro-indol-2-one promotes the reaction [Guanosine Triphosphate binds to RHOA protein] (PMID 25268128)

Effects on cell and tissue processes:
- 8-(4-chlorophenylthio)-2'-O-methyladenosine-3',5'-monophosphate acetoxymethyl ester promotes the reaction [Guanosine Triphosphate results in increased action potential], in Ganglia, Spinal, Neurons, Cells, Cultured (PMID 26596174)
- Guanosine Triphosphate results in increased action potential, in Ganglia, Spinal, Neurons, Cells, Cultured (PMID 26596174)
- N(6)-benzoyl-cyclic AMP analog promotes the reaction [Guanosine Triphosphate results in increased action potential], in Ganglia, Spinal, Neurons, Cells, Cultured (PMID 26596174)
- [Trichloroethylene affects GTP metabolic process] which results in decreased abundance of Guanosine Triphosphate, in Amniotic Fluid (PMID 35301063)
